Reaction: ATP + dTDP <-> ADP + dTTP (SABIO-RK)

Acanthamoeba polyphaga mimivirus: nucleoside-diphosphate kinase (EC 2.7.4.6), NDK (Q5UQL3). Source: The nucleoside diphosphate kinase from mimivirus: a peculiar affinity for deoxypyrimidine nucleotides (PMID 16957983).
  ADP + dTTP => ATP + dTDP; cofactor Mg2+; rate law Michaelis-Menten; recombinant; pH 7.5; concentration(unknown compound) 0.00065 mg/ml, Km(dTTP) 3e-05 M, concentration(Mg2+) 0.005 M, concentration(ADP) 1.5e-05 M, concentration(dTTP) 0 to 0.0001 M
Homo sapiens: nucleoside-diphosphate kinase (EC 2.7.4.6).
  dTDP + ATP => dTTP + ADP; rate law Ping Pong Bi Bi; pH 7.5, 25 °C; Km(dTDP) 0.00029 M, concentration(unknown compound) 6.667e-07 katal l^-1, Km(ATP) 0.00038 M, concentration(ATP) 8e-05 to 0.002 M
Homo sapiens: nucleoside-diphosphate kinase (EC 2.7.4.6). Source: Isolation and kinetic studies of nucleoside diphosphokinase from human platelets and effects of cAMP phosphodiesterase inhibitors (PMID 3024650).
  dTDP + ATP => ADP + dTTP; tissue platelet; rate law Ping Pong Bi Bi; pH 7.5, 25 °C; Km(dTDP) 0.00021 M, Km(ATP) 0.0002 M, concentration(unknown compound) 4.167e-07 katal l^-1
  dTDP + ATP => ADP + dTTP; tissue platelet; inhibited by Theophylline; rate law Competitive inhibition; pH 7.5, 25 °C; concentration(unknown compound) 4.167e-07 katal l^-1, concentration(Theophylline) 0.008 M, Ki(Theophylline) 0.0093 M, concentration(ATP) 0.0001 to 0.001 M, concentration(dTDP) 0.0001 to 0.001 M
  ATP + dTDP => ADP + dTTP; tissue platelet; inhibited by Theophylline; rate law Competitive inhibition; pH 7.5, 25 °C; concentration(dTDP) 0.0001 to 0.001 M, concentration(Theophylline) 0.008 M, concentration(ATP) 0.0001 to 0.001 M, Ki(Theophylline) 0.0096 M, concentration(unknown compound) 4.167e-07 katal l^-1
Pisum sativum: nucleoside-diphosphate kinase (EC 2.7.4.6), ndpk (Q9SP13). Source: Structure and mutational analysis of a plant mitochondrial nucleoside diphosphate kinase. Identification of residues involved in serine phosphorylation and oligomerization (PMID 15466238).
  ATP + dTDP => ADP + dTTP; rate law Michaelis-Menten; recombinant; 22 °C; Vmax 71.67 ± 0.6667 M s^-1 g^-1, kcat 147 ± 15 s^-1, Km(dTDP) 0.0001 ± 2e-05 M, concentration(dTDP) 7e-05 to 0.0005 M
  dTDP + ATP => ADP + dTTP
Saccharomyces cerevisiae: nucleoside-diphosphate kinase (EC 2.7.4.6), YNK1 (P36010). Source: Saccharomyces cerevisiae nucleoside-diphosphate kinase: purification, characterization, and substrate specificity (PMID 1659321).
  ATP + dTDP => ADP + dTTP; rate law Michaelis-Menten; pH 7.8, 37 °C; Km(dTDP) 0.00017 M, Vmax/Km(dTDP) 13.23 s^-1, Vmax 9e-11 mol/s, concentration(unknown compound) 5e-08 mg/ml, concentration(dTDP) 0.0001 to 0.0005 M, concentration(ATP) 0.002 to 0.005 M
Saccharomyces cerevisiae: nucleoside-diphosphate kinase (EC 2.7.4.6), YNK1 (P36010). Source: The nucleoside diphosphate kinase from mimivirus: a peculiar affinity for deoxypyrimidine nucleotides (PMID 16957983).
  ATP + dTDP => dTTP + ADP; cofactor Mg2+; rate law Michaelis-Menten; pH 7.5; Km(dTDP) 0.00037 M, concentration(Mg2+) 0.005 M, concentration(unknown compound) 0.00065 mg/ml, concentration(ATP) 0.001 M, Vmax 5.5e-06 M s^-1
  ADP + dTTP => ATP + dTDP; cofactor Mg2+; rate law Michaelis-Menten; pH 7.5; Km(dTTP) 0.00011 M, concentration(unknown compound) 0.00065 mg/ml, concentration(Mg2+) 0.005 M, concentration(ADP) 1.5e-05 M, Vmax 1.75e-06 M s^-1